DBT (dihydrolipoamide branched chain transacylase E2)
Signalling relations curated in SPIKE. Organism: Homo sapiens.

Interacts with: NFIA [PMID 2088500]; ADI1 (IP) [PMID 17353931]; TNFRSF1B (Y2H) [PMID 14743216, 17145710]; DTNA (IP) [PMID 16713569]